# RAD1
Organism: Homo sapiens
Identifier: O60671
Protein name: Cell cycle checkpoint protein RAD1

Regulation collected from pathway and interaction resources:
ATR (Serine/threonine-protein kinase ATR) activates RAD1 [SPIKE, Wang; PMID 16436514]
Signalling regulators without a cited paper, each activates RAD1: ATM, TREX1 [Wang]
Signalling regulators without a cited paper, each acts on RAD1: CSNK2A1 [PhosphoSite, iPTMnet]
Signalling regulators without a cited paper, each inhibits RAD1: YWHAZ [Wang]
E2F4 (Transcription factor E2F4) regulates transcription of RAD1 [HTRIdb; PMID 17531812]
Phosphorylation at Ser280 by CSNK2A1 [PhosphoSite]
Phosphorylation at Ser282 by CSNK2A1 [PhosphoSite]
Binding partners, no direction known: DNAJC7 [HPRD, SPIKE; PMID 11573955, 16189514]; FEN1 [BioGRID, HPRD; PMID 15556996, 16216273]; HUS1 [BioGRID, Cui2007, HINT, HPRD, IntAct, Lit-BM-17, Wang; PMID 15122316, 10359610, 10777662, 11944979, 14624239, 19446481, 19464297, 19535328, 31776186, 33961781, 35271311, 35819203, 36841485, 38354779, 20847938, 26186194, 9872989]; HUS1B [HINT, HPRD, Lit-BM-17; PMID 11944979, 33961781]; MAP1LC3B [HPRD, SPIKE; PMID 16169070]; PRKN [HPRD, SPIKE; PMID 16169070]; RAD17 [BioGRID, Cui2007, HINT, HPRD, SPIKE, Wang; PMID 29902452, 31353086, 12578958, 19535328, 27387238, 33961781, 35819203, 36841485, 10884395, 11418864, 16189514]; RAD9A [Cui2007, HINT, IntAct, SPIKE, Wang; PMID 10359610, 10777662, 11907025, 14611806, 15314187, 19446481, 19464297, 19535328, 26088138, 31776186, 33961781, 35271311, 35819203, 36841485, 38354779, 16189514]; RFC2 [HINT, Wang; PMID 35819203]; RFC4 [HINT, Wang; PMID 33961781, 35819203]; RFC5 [HINT, Wang; PMID 35819203]; RPA1 [HPRD, Wang; PMID 15897895]; RPA2 [HPRD, Wang; PMID 15897895]

Intercellular roles and location: intracellular